Purine metabolism in Rubrobacter xylanophilus (strain DSM 9941 / JCM 11954 / NBRC 16129 / PRD-1)

Class: Purine metabolism

Member: Ureidoglycine carbamoyltransferase, gene Rxyl_2847, UniProt Q1AS69, EC 2.1.3.16
  allantoate + phosphate + H(+) => (S)-2-ureidoglycine + carbamoyl phosphate [RHEA:69388] PMID:24093154
  Evidence for the pathway: curator inference (PMID:24093154)
